A KEGG ortholog group

Reactions catalysed
Ethylene + Oxygen + NADH + H+ <=> Ethylene oxide + NAD+ + H2O (R05444)
Vinyl chloride + NADH + H+ + Oxygen <=> Chloroethylene oxide + NAD+ + H2O (R11901)

Pathways
Chloroalkane and chloroalkene degradation (map00625)
Metabolic pathways (map01100)
Microbial metabolism in diverse environments (map01120)

Functional classification
Enzymes > 1. Oxidoreductases > 1.14  Acting on paired donors, with incorporation or reduction of molecular oxygen > 1.14.13  With NADH or NADPH as one donor, and incorporation of one atom of oxygen into the other donor > 1.14.13.69  alkene monooxygenase

Name of this ortholog: alkene monooxygenase beta subunit
KEGG ortholog K22358
Symbol: amoE
EC: 1.14.13.69

Cross-references
GO: 0018645

References
Zhou NY et al. The alkene monooxygenase from Xanthobacter strain Py2 is closely related to aromatic monooxygenases and catalyzes aromatic monohydroxylation of benzene, toluene, and phenol. Appl Environ Microbiol 65:1589-95 (1999) doi:10.1128/AEM.65.4.1589-1595.1999
